Translation in Escherichia coli SE15
Subsystem of iECSF_1327, a genome-scale metabolic model of Escherichia coli SE15. It holds 1 reaction and 1 gene.

reaction | equation | compartment | EC | gene rule | PMID
Pseudouridylate synthase | 2 H+ + Alpha-D-Ribose 5-phosphate + Uracil => H2O + Pseudouridine 5 phosphate C9H11N2O9P | cytosol | - | ECSF_2432 | -